Haecon_GEMv05: Urea cycle
Organism: Haemonchus contortus
1 reaction.

1. MAR02527
   4-aminobutanal ⇌ 1-pyrroline + H2O  (cytosol)
   Evidence: PMID 10047787, 7040832